Disease: Geroderma osteodysplasticum
KEGG disease H00558
Category: Congenital malformation

Geroderma osteodysplasticum is a rare autosomal recessive disorder characterized by wrinkled skin and severe osteopenia with spontaneous fractures and the lack of large open fontanels. Mutations have been discovered in SCYL1BP1, which localizes to the Golgi apparatus and is expressed in skin and osteoblasts.

[Genes]
SCYL1BP1 (golgin, RAB6 interacting)
PYCR1 (pyrroline-5-carboxylate reductase 1)

[Classification]
Human diseases in ICD-11 classification > 20 Developmental anomalies > Multiple developmental anomalies or syndromes > LD2B  Syndromes with premature ageing appearance as a major feature

[Cross-references]
ICD-11: LD2B
MeSH: C537799
OMIM: 231070 612940

[References]
Morava E et al. Autosomal recessive cutis laxa syndrome revisited. Eur J Hum Genet 17:1099-110 (2009) doi:10.1038/ejhg.2009.22
Rajab A et al. Geroderma osteodysplasticum hereditaria and wrinkly skin syndrome in 22 patients from Oman. Am J Med Genet A 146A:965-76 (2008) doi:10.1002/ajmg.a.32143
Hennies HC et al. Gerodermia osteodysplastica is caused by mutations in SCYL1BP1, a Rab-6 interacting golgin. Nat Genet 40:1410-2 (2008) doi:10.1038/ng.252
Yildirim Y et al. The phenotype caused by PYCR1 mutations corresponds to geroderma osteodysplasticum rather than autosomal recessive cutis laxa type 2. Am J Med Genet A 155A:134-40 (2011) doi:10.1002/ajmg.a.33747
